Pathway figure: Embryonic Morphogen, Nodal, is Associated with Channel-like Structures in Human Malignant Melanoma Xenografts
Paper: The Embryonic Morphogen, Nodal, is Associated with Channel-like Structures in Human Malignant Melanoma Xenografts. Josephine C. McAllister, et al. J Cutan Pathol. ;37(Suppl 1):19-25. PMC2935293, Figure 3
Possible Homo sapiens genes, matched automatically to the figure's text: NOTCH4, NOTCH1, VEGFC, NODAL, HIF1A, VEGFD, PGF, NOTCH2, VEGFA, VEGFB, NOTCH3

Caption: Rapid growth of early melanoma tumor nodules causes them to outgrow their blood supply and creates hypoxia. This stimulates expression of hypoxia-induced factor 1-α (HIF-1α), which activates VEGF. VEGF induces the formation of VM networks. Concurrently, HIF-1α signals to the intracellular domain of Notch. Once activated, the intracellular component of Notch translocates to the nucleus and activates transcription of Nodal. Nodal is then secreted, where it induces Nodal expression by melanoma cells. Melanoma cells signal to one another in an autocrine manner via Nodal, maintaining a stem cell-like state capable of continued endothelial differential and VM formation.
